MNXR162380: Photosystem II (PQn)

Reaction: PMF [side 1] + Semiplastoquinone radical loosely bound to the Photosystem II [side 1] + Internal bound plastoquinone of the Photosystem II [side 1] = PMF [side 2] + Internal bound semiquinone radical of the Photosystem II [side 1] + Plastoquinone [side 1]
Not balanced or not checked. Transport between compartments.

The same reaction in each source database:
- BiGG PSIIb (Photosystem II (PQn)): Semiplastoquinone radical loosely bound to the Photosystem II [u] + Internal bound plastoquinone of the Photosystem II [u] = H+ [cytosol] + Plastoquinone [u] + Internal bound semiquinone radical of the Photosystem II [u]
